Curated chemical-gene interactions, Comparative Toxicogenomics Database
Organism: Sus scrofa

The compound metabolite binds to protein:
- ESR1 (PMID 16790557)

Compound: Tamoxifen (MeSH D013629)
